# Ganglioside GalGal-GD1b(d20:0)

SwissLipids class SLM:000758454.
Synonyms: alpha-D-galactosyl-(1->3)-alpha-D-galactosyl-(1->3)-beta-D-galactosyl-(1->3)-N-acetyl-beta-D-galactosaminyl-(1->4)-[N-acetyl-alpha-neuraminosyl-(2->8)-N-acetyl-alpha-neuraminosyl-(2->3)]-beta-D-galactosyl-(1->4)-beta-D-glucosyl-(1<->1')-ceramide(d20:0)(2-)
Parent class: alpha-D-galactosyl-(1->3)-alpha-D-galactosyl-(1->3)-beta-D-galactosyl-(1->3)-N-acetyl-beta-D-galactosaminyl-(1->4)-[N-acetyl-alpha-neuraminosyl-(2->8)-N-acetyl-alpha-neuraminosyl-(2->3)]-beta-D-galactosyl-(1->4)-beta-D-glucosyl-(11')-ceramide(2-) 
Formula: C81H137N4O49R
SMILES: [C@@]1(O[C@]([C@@H]([C@H](C1)O)NC(C)=O)([C@@H]([C@@H](CO)O)O)[H])(C([O-])=O)O[C@@H]([C@H]([C@@]2(O[C@](O[C@H]3[C@H]([C@H](O[C@H]([C@@H]3O)O[C@@H]4[C@H](O[C@@H](OC[C@@H]([C@@H](CCCCCCCCCCCCCCCCC)O)NC(=O)*)[C@@H]([C@H]4O)O)CO)CO)O[C@H]5[C@@H]([C@H]([C@@H](O)[C@H](O5)CO)O[C@@H]6O[C@@H]([C@@H]([C@@H]([C@H]6O)O[C@H]7O[C@@H]([C@@H]([C@@H]([C@H]7O)O[C@H]8O[C@@H]([C@@H]([C@@H]([C@H]8O)O)O)CO)O)CO)O)CO)NC(C)=O)(C[C@H](O)[C@H]2NC(=O)C)C([O-])=O)[H])O)CO
ChEBI: CHEBI:141789
Lipid structures in the class: 85